Candidate Homo sapiens genes, from OCR of the figure and alias matching: C3, C5, C9, C1S

Caption: Complement activation via any of the three pathways (Classical, CP, alternative, AP or lectin pathway, LP) triggers a cascade of proteolytic reactions that converge at the cleavage of the central component, C3, by short-lived enzymatic complexes, termed C3 convertases of the CP (C4b3b) or AP (C3bBb). In the absence of the GPI-linked AP regulator DAF/CD55, PNH erythrocytes undergo uncontrollable C3 opsonization that leads to C3b deposition at high surface densities. This AP-amplified opsonic turnover triggers C5 convertase activity that leads to MAC assembly on target cells. In the absence of CD59, regulation of MAC formation on PNH erythrocytes is impaired and consequently this persistent C3 opsonization culminates in chronic, MAC-mediated intravascular hemolysis, one of the cardinal clinical manifestations of PNH. In the era of eculizumab treatment, C3-mediated extravascular hemolysis of C3-opsonized PNH cells in the hepatosplenic compartment has emerged as a significant unmet clinical need for PNH patients who are suboptimal responders to anti-C5 therapy. Furthermore, a fraction of PNH patients may show incomplete response to eculizumab due to residual intravascular hemolysis which is attributed to pharmacodynamic or pharmacologic breakthrough during inhibitor dosing. These unmet needs have sparked the development of next-generation complement therapeutics that can modulate C3 or C5 activation and also target AP convertase activity (shown in callout boxes). In principle, C5 blockage results in complete abrogation of intravascular hemolysis without however affecting upstream AP dysregulation. Conceivably, the application of different anti-C5 agents (or their combination) may offer deeper terminal pathway inhibition and/or improved patient compliance through alternative dosing routes. Upstream complement intervention at the level of C3 is anticipated to afford broader inhibition of complement responses that drive PNH pathology. C3 inhibition can abrogate both intravascular and extravascular C3-mediated hemolysis while AP-targeted inhibitors can also afford broader coverage by controlling AP amplification and downstream effector generation.
Paper: Expanding complement therapeutics for the treatment of paroxysmal nocturnal hemoglobinuria. Dimitrios C. Mastellos, et al. Semin Hematol. 2018 Jul;55(3):167-175. PMC6060635, F1
Pathway figure: Expanding complement therapeutics for the treatment of paroxysmal nocturnal hemoglobinuria
